Relations of Homo sapiens betanidin quinone(2-) in HumanCyc, through Pathway Commons
These relations were computed from reaction records, so a cited paper may support only one of the underlying steps.

betanidin quinone(2-) is produced from betanidin; hydrogen peroxide.